Organism: Homo sapiens
Source: CollecTRI2
Regulator class: DNA-binding transcription factor
Content: signed links from curated resources and from text mining of abstracts (ExTRI2); counts in brackets are statements of an increase or a decrease

Activated targets (20):
- ACOT7 (acyl-CoA thioesterase 7): ExTRI2 (3 up, 0 down); PMID 34993160
- ACTC1 (actin alpha cardiac muscle 1): ExTRI2; PMID 33215447
- BMP2 (bone morphogenetic protein 2): ExTRI2; PMID 20410205
- CCL5 (C-C motif chemokine ligand 5): ExTRI2, TRRUST, CytReg (12 up, 1 down); PMID 17513757, 22797700, 12050170, 17442931, 17074812, 24821970, 20589685, 17322928
- CXCL8 (C-X-C motif chemokine ligand 8): ExTRI2; PMID 27041562
- ESR1 (estrogen receptor 1): ExTRI2; PMID 22993382, 25904015
- FECH (ferrochelatase): ExTRI2; PMID 10828046
- GATA1 (GATA binding protein 1): ExTRI2; PMID 10828046
- GYPB (glycophorin B (MNS blood group)): ExTRI2; PMID 10828046
- HBB (hemoglobin subunit beta): ExTRI2 (2 up, 0 down); PMID 15998736, 10828046
- HMBS (hydroxymethylbilane synthase): ExTRI2; PMID 10828046
- IL4 (interleukin 4): ExTRI2 (3 up, 0 down); PMID 24821970
- LINC00261 (long independently transcribed non-coding RNA 261): ExTRI2; PMID 35066757
- NPPA (natriuretic peptide A): ExTRI2 (2 up, 0 down); PMID 33215447, 35369534
- PGR (progesterone receptor): ExTRI2 (2 up, 0 down); PMID 22993382, 12672823
- PPARG (peroxisome proliferator activated receptor gamma): ExTRI2 (3 up, 0 down); PMID 26085920, 28984821
- PRL (prolactin): ExTRI2; PMID 22993382
- TAGLN (transgelin): ExTRI2, NTNU Curated (3 up, 0 down); PMID 10642511, 12848620
- UBE2N (ubiquitin conjugating enzyme E2 N): ExTRI2; PMID 36336731
- VEGFA (vascular endothelial growth factor A): ExTRI2; PMID 35369534

Repressed targets (27):
- AKT1 (AKT serine/threonine kinase 1): ExTRI2; PMID 29843216
- BCL2L1 (BCL2 like 1): ExTRI2 (0 up, 2 down); PMID 17442931
- BDNF (brain derived neurotrophic factor): ExTRI2; PMID 37446365
- CALM3 (calmodulin 3): ExTRI2; PMID 33281552
- CCND1 (cyclin D1): ExTRI2 (0 up, 2 down); PMID 36336731, 17245133
- CR2 (complement C3d receptor 2): ExTRI2; PMID 18604172
- CTNNB1 (catenin beta 1): ExTRI2 (0 up, 2 down); PMID 36336731
- CYP11A1 (cytochrome P450 family 11 subfamily A member 1): ExTRI2, GEREDB, NTNU Curated (0 up, 4 down); PMID 18056793
- CYP1A1 (cytochrome P450 family 1 subfamily A member 1): ExTRI2, GEREDB, NTNU Curated (0 up, 4 down); PMID 12036432
- DBP (D-box binding PAR bZIP transcription factor): ExTRI2 (1 up, 1 down); PMID 32241200
- FCER2 (Fc epsilon receptor II): ExTRI2; PMID 18604172
- HMGCS1 (3-hydroxy-3-methylglutaryl-CoA synthase 1): ExTRI2 (1 up, 1 down); PMID 32523679, 36381108
- IFIT1 (interferon induced protein with tetratricopeptide repeats 1): ExTRI2 (0 up, 3 down); PMID 37817224
- IGF1 (insulin like growth factor 1): ExTRI2 (0 up, 2 down); PMID 37446365
- JAK1 (Janus kinase 1): ExTRI2; PMID 37446365
- KLF9 (KLF transcription factor 9): ExTRI2 (1 up, 2 down); PMID 20410205, 22993382
- LDLR (low density lipoprotein receptor): ExTRI2, TRRUST, NTNU Curated (0 up, 8 down); PMID 16303770, 18056793
- MMP2 (matrix metallopeptidase 2): ExTRI2; PMID 36580668, 35066757
- MYB (MYB proto-oncogene, transcription factor): ExTRI2; PMID 25336632
- MYC (MYC proto-oncogene, bHLH transcription factor): ExTRI2 (0 up, 2 down); PMID 36336731
- SMAD7 (SMAD family member 7): ExTRI2, GEREDB (0 up, 2 down); PMID 12244575
- SOCS1 (suppressor of cytokine signaling 1): ExTRI2 (0 up, 2 down); PMID 37446365
- SOCS3 (suppressor of cytokine signaling 3): ExTRI2 (0 up, 2 down); PMID 37446365
- STAR (steroidogenic acute regulatory protein): ExTRI2, GEREDB, NTNU Curated (3 up, 2 down); PMID 18056793
- STAT3 (signal transducer and activator of transcription 3): ExTRI2 (0 up, 2 down); PMID 37446365
- TGFB1 (transforming growth factor beta 1): ExTRI2; PMID 37380582
- VIM (vimentin): ExTRI2; PMID 35066757

Targets with no sign in the literature, given a positive sign by the database's default rules (15):
- STAT5A (signal transducer and activator of transcription 5A): ExTRI2; PMID 37446365
- CLOCK (clock circadian regulator): ExTRI2; PMID 32241200
- ZEB1 (zinc finger E-box binding homeobox 1): ExTRI2; PMID 36580668
- LAG3 (lymphocyte activating 3): ExTRI2; PMID 37480751
- JAK2 (Janus kinase 2): ExTRI2; PMID 37446365
- SNAI2 (snail family transcriptional repressor 2): ExTRI2; PMID 36580668
- JAK3 (Janus kinase 3): ExTRI2; PMID 37446365
- MMP9 (matrix metallopeptidase 9): ExTRI2; PMID 36580668
- TBX5 (T-box transcription factor 5): ExTRI2; PMID 28164238
- SNAI1 (snail family transcriptional repressor 1): ExTRI2; PMID 36580668
- ZEB2 (zinc finger E-box binding homeobox 2): ExTRI2; PMID 36580668
- CD28 (CD28 molecule): ExTRI2; PMID 37480751
- ALOX5 (arachidonate 5-lipoxygenase): ExTRI2; PMID 32096311
- IL6ST (interleukin 6 cytokine family signal transducer): ExTRI2; PMID 37480751
- TWIST1 (twist family bHLH transcription factor 1): ExTRI2; PMID 36580668

Regulator: KLF13 (KLF transcription factor 13)
